Pathway figure: Identification of a novel sesquiterpene biosynthetic machinery involved in astellolide biosynthesis
Paper: Identification of a novel sesquiterpene biosynthetic machinery involved in astellolide biosynthesis. Yasutomo Shinohara, et al. Sci Rep. 2016;6:32865. PMC5024094, Figure 6
Candidate Homo sapiens genes, from OCR of the figure and alias matching: ASTL

Caption: (a) Schematic representation of the astellolide biosynthetic gene cluster in A. oryzae. (b) Proposed astellolide biosynthetic pathway.
